Organism: Salmonella choleraesuis (strain SC-B67)

Sub-pathway: L-glutamate and succinate from L-arginine
Step 3 of 5: Succinylornithine transaminase, gene astC (SCH_1326), UniProt Q57PX9, EC 2.6.1.81
  N(2)-succinyl-L-ornithine + 2-oxoglutarate = N-succinyl-L-glutamate 5-semialdehyde + L-glutamate [RHEA:16953]
  Cofactors: pyridoxal 5'-phosphate
  Evidence for the pathway: by sequence model
Step 5 of 5: Succinylglutamate desuccinylase, gene astE (SCH_1328), UniProt Q57PX7, EC 3.5.1.96
  N-succinyl-L-glutamate + H2O = L-glutamate + succinate [RHEA:15169]
  Cofactors: Zn(2+)
  Function: Transforms N(2)-succinylglutamate into succinate and glutamate.
  Evidence for the pathway: by sequence model

Pathway: L-arginine degradation via AST pathway (amino-acid degradation) in Salmonella choleraesuis (strain SC-B67).
